Organism: Bacteroides fragilis (strain YCH46)

Member: S-adenosylmethionine:tRNA ribosyltransferase-isomerase, gene queA (BF0058), UniProt Q650L7, EC 2.4.99.17
  7-aminomethyl-7-carbaguanosine(34) in tRNA + S-adenosyl-L-methionine = epoxyqueuosine(34) in tRNA + adenine + L-methionine + 2 H(+) [RHEA:32155]
  Location: Cytoplasm
  Function: Transfers and isomerizes the ribose moiety from AdoMet to the 7-aminomethyl group of 7-deazaguanine (preQ1-tRNA) to give epoxyqueuosine (oQ-tRNA).
  Evidence for the pathway: by sequence model
Member: NADPH-dependent 7-cyano-7-deazaguanine reductase, gene queF (BF1466), UniProt Q64WA9, EC 1.7.1.13
  7-aminomethyl-7-carbaguanine + 2 NADP(+) = 7-cyano-7-carbaguanine + 2 NADPH + 3 H(+) [RHEA:13409]
  Location: Cytoplasm
  Evidence for the pathway: by sequence model

Pathway: tRNA-queuosine biosynthesis (trna modification) in Bacteroides fragilis (strain YCH46).
